Reaction: D-threo-isocitrate = D-erythro-isocitrate
Mass and charge balanced.
Compounds:
- D-threo-isocitrate (MNXM162; chebi:15562), C6H5O7, charge -3, SMILES O=C([O-])C[C@H](C(=O)[O-])[C@@H](O)C(=O)[O-]
- D-erythro-isocitrate (MNXM3963; chebi:15563), C6H5O7, charge -3, SMILES O=C([O-])C[C@H](C(=O)[O-])[C@H](O)C(=O)[O-]

The same reaction in each source database:
- KEGG: (1R,2S)-1-Hydroxypropane-1,2,3-tricarboxylate <=> (1S,2S)-1-Hydroxypropane-1,2,3-tricarboxylate
- MetaCyc: D-threo-isocitrate = D-erythro-isocitrate
- Rhea: D-threo-isocitrate = D-erythro-isocitrate
- ModelSEED: D-threo-Isocitric acid = D-erythro-Isocitric acid

Names: (1R,2S)-1-hydroxypropane-1,2,3-tricarboxylate 1-epimerase; (1R,2S)-1-Hydroxypropane-1,2,3-tricarboxylate 1-epimerase; R02318; isocitrate epimerase
EC numbers: 5.1.2.6 (isocitrate epimerase)
Source identifiers: KEGG R02318, MetaCyc ISOCITRATE-EPIMERASE-RXN, Rhea 10820, ModelSEED rxn01665
MetaNetX MNXR107439
